Dopaminergic synapse
KEGG reference pathway map04728
Class: Organismal Systems > Nervous system

Dopamine (DA) is an important and prototypical slow neurotransmitter in the mammalian brain, where it controls a variety of functions including locomotor activity, motivation and reward, learning and memory, and endocrine regulation. Once released from presynaptic axonal terminals, DA interacts with at least five receptor subtypes in the central nervous system (CNS), which have been divided into two groups: the D1-like receptors (D1Rs), comprising D1 and D5 receptors, both positively coupled to adenylyl cyclase and cAMP production, and the D2-like receptors (D2Rs), comprising D2, D3, and D4 receptors, whose activation results in inhibition of adenylyl cyclase and suppression of cAMP production. In addition, D1Rs and D2Rs modulate intracellular Ca2+ levels and a number of Ca2+ -dependent intracellular signaling processes. Through diverse cAMP- and Ca2+-dependent and - independent mechanisms, DA influences neuronal activity, synaptic plasticity, and behavior. Presynaptically localized D2Rs regulate synthesis and release of DA as the main autoreceptor of the dopaminergic system.

Interactions and regulation
Key: -> activation, -| inhibition, => induced expression, =| repressed expression, --- binding, -+- dissociation, ..> indirect effect, -/- lost interaction, ... state change.
Dopamine -> DRD2; DRD1; DRD5; DRD3/DRD4
DRD2 -| TH (indirect effect)
DRD5 -> GNAQ; GNAS/GNAL
GNAS/GNAL -> ADCY5
ADCY5 -> 3',5'-Cyclic AMP
3',5'-Cyclic AMP -> PKA
PKA -> CREB1 group (CREB1, ATF2, ATF4, CREB3, CREB5, ATF6B); PPP1R1B; CACNA1C/CACNA1D; GRIN2A/GRIN2B; GRIA1 group (GRIA1, GRIA2, GRIA3, GRIA4) (phosphorylation)
PKA -> P38/JNK (indirect effect)
PKA -| SCN1A (phosphorylation)
P38/JNK -> FOS
PPP1R1B -| PPP1C
PPP1C -| CACNA1C/CACNA1D; GRIN2A/GRIN2B; GRIA1 group (dephosphorylation)
GNAQ -> PLCB
PLCB -> D-myo-Inositol 1,4,5-trisphosphate; Diacylglycerol
D-myo-Inositol 1,4,5-trisphosphate -> ITPR1/ITPR2/ITPR3
Diacylglycerol -> PRKCA/PRKCB/PRKCG
PRKCA/PRKCB/PRKCG -> FOS
DRD1 -> GNAQ; GNAS/GNAL
DRD1 --- CALY
DRD2 -> SLC6A3
DRD2 -> GNAI group (GNAI, GNAO, GNB1, GNB2, GNB3, GNB4, GNB5, GNG2, GNG3, GNG4, GNG5, GNG7, GNG8, GNG10, GNG11, GNG12, GNG13, GNGT1, GNGT2); the complex of ARRB + PPP2C group (PPP2C, PPP2R1, PPP2R2, PPP2R3, PPP2R5)
GNAI group -> KCNJ3 group (KCNJ3, KCNJ6, KCNJ9, KCNJ5); PLCB
GNAI group -| CACNA1A/CACNA1B; SCN1A; ADCY5
DRD3/DRD4 -> GNAI group
Calcium cation -> CALM; PRKCA/PRKCB/PRKCG; CREB1 group
CALM -> PPP3C; CAMK2
PPP3C -| PPP1R1B; CACNA1C/CACNA1D (dephosphorylation)
PPP2C group -| AKT (dephosphorylation)
AKT -| GSK3A/GSK3B (phosphorylation)
GSK3A/GSK3B -| GRIN2A/GRIN2B; the complex of KIF5 + GRIA1 group (indirect effect)
GSK3A/GSK3B -> the complex of CLOCK + ARNTL (indirect effect)

Orthologs on the map
monoamine oxidase (MAO, aofH, K00274) [EC 1.4.3.4]: human MAOA, MAOB
tyrosine 3-monooxygenase (TH, K00501) [EC 1.14.16.2]: human TH
catechol O-methyltransferase (COMT, TOMT, K00545) [EC 2.1.1.6]: human TOMT, COMT, LRTOMT
aromatic-L-amino-acid/L-tryptophan decarboxylase (DDC, TDC, K01593) [EC 4.1.1.28, 4.1.1.105]: human DDC
calmodulin (CALM, K02183): human CALML6, CALML5, CALM1, CALM2, CALM3, CALML3, CALML4; budding yeast CMD1
circadian locomoter output cycles kaput protein (CLOCK, KAT13D, K02223) [EC 2.3.1.48]: human CLOCK
aryl hydrocarbon receptor nuclear translocator-like protein 1 (ARNTL, BMAL1, K02296): human BMAL1
classical protein kinase C alpha type (PRKCA, K02677) [EC 2.7.11.13]: human PRKCA, PRKCB, PRKCG; budding yeast PKC1
glycogen synthase kinase 3 beta (GSK3B, K03083) [EC 2.7.11.26]: human GSK3B
serine/threonine-protein phosphatase 2A regulatory subunit A (PPP2R1, K03456): human PPP2R1A, PPP2R1B; budding yeast TPD3
dopamine receptor D1 (DRD1, K04144): human DRD1
dopamine receptor D2 (DRD2, K04145): human DRD2
dopamine receptor D3 (DRD3, K04146): human DRD3
dopamine receptor D4 (DRD4, K04147): human DRD4
voltage-dependent calcium channel P/Q type alpha-1A (CACNA1A, CAV2.1, K04344): human CACNA1A
protein kinase A (PKA, K04345) [EC 2.7.11.11]: human PRKACA, PRKACB, PRKACG, PRKX; budding yeast TPK1, TPK3, TPK2
guanine nucleotide-binding protein G(I)/G(S)/G(O) subunit gamma-12 (GNG12, K04347): human GNG12, 648044
serine/threonine-protein phosphatase 2B catalytic subunit (PPP3C, CNA, K04348) [EC 3.1.3.16]: human PPP3CA, PPP3CB, PPP3CC; budding yeast CNA1, CMP2
serine/threonine-protein phosphatase 2A regulatory subunit B (PPP2R2, K04354): human PPP2R2A, PPP2R2B, PPP2R2C, PPP2R2D; budding yeast CDC55
cyclic AMP-dependent transcription factor ATF-4 (ATF4, CREB2, K04374): human ATF4
proto-oncogene protein c-fos (FOS, K04379): human FOS
serine/threonine-protein phosphatase 2A catalytic subunit (PPP2C, K04382) [EC 3.1.3.16]: human PPP2CA, PPP2CB; budding yeast PPH21, PPH22
beta-arrestin (ARRB, K04439): human ARRB1, ARRB2
mitogen-activated protein kinase 8/9/10 (c-Jun N-terminal kinase) (JNK, K04440) [EC 2.7.11.24]: human MAPK8, MAPK9, MAPK10
p38 MAP kinase (P38, K04441) [EC 2.7.11.24]: human MAPK14, MAPK11, MAPK13, MAPK12; budding yeast HOG1
cyclic AMP-dependent transcription factor ATF-2 (ATF2, CREBP1, K04450): human ATF2
RAC serine/threonine-protein kinase (AKT, K04456) [EC 2.7.11.1]: human AKT3, AKT1, AKT2
calcium/calmodulin-dependent protein kinase (CaM kinase) II (CAMK2, K04515) [EC 2.7.11.17]: human CAMK2A, CAMK2B, CAMK2D, CAMK2G
guanine nucleotide-binding protein G(o) subunit alpha (GNAO, G-ALPHA-O, K04534): human GNAO1
guanine nucleotide-binding protein G(I)/G(S)/G(T) subunit beta-1 (GNB1, K04536): human GNB1; budding yeast STE4
guanine nucleotide-binding protein G(I)/G(S)/G(T) subunit beta-2 (GNB2, K04537): human GNB2
guanine nucleotide-binding protein subunit beta-4 (GNB4, K04538): human GNB4
guanine nucleotide-binding protein subunit beta-5 (GNB5, K04539): human GNB5
guanine nucleotide-binding protein G(I)/G(S)/G(O) subunit gamma-3 (GNG3, K04540): human GNG3
guanine nucleotide-binding protein G(I)/G(S)/G(O) subunit gamma-4 (GNG4, K04541): human GNG4
guanine nucleotide-binding protein G(I)/G(S)/G(O) subunit gamma-5 (GNG5, K04542): human GNG5
guanine nucleotide-binding protein G(I)/G(S)/G(O) subunit gamma-7 (GNG7, K04543): human GNG7
guanine nucleotide-binding protein G(I)/G(S)/G(O) subunit gamma-8 (GNG8, K04544): human GNG8
guanine nucleotide-binding protein G(I)/G(S)/G(O) subunit gamma-10 (GNG10, K04545): human GNG10
guanine nucleotide-binding protein G(I)/G(S)/G(O) subunit gamma-11 (GNG11, K04546): human GNG11
guanine nucleotide-binding protein G(I)/G(S)/G(O) subunit gamma-13 (GNG13, K04547): human GNG13
guanine nucleotide-binding protein G(T) subunit gamma-T1 (GNGT1, K04548): human GNGT1
guanine nucleotide-binding protein G(I)/G(S)/G(O) subunit gamma-T2 (GNGT2, K04549): human GNGT2
guanine nucleotide-binding protein G(i) subunit alpha (GNAI, K04630): human GNAI1, GNAI2, GNAI3; budding yeast GPA2
guanine nucleotide-binding protein G(s) subunit alpha (GNAS, K04632): human GNAS
guanine nucleotide-binding protein G(olf) subunit alpha (GNAL, K04633): human GNAL
guanine nucleotide-binding protein G(q) subunit alpha (GNAQ, K04634): human GNAQ
voltage-gated sodium channel type I alpha (SCN1A, NAV1.1, K04833): human SCN1A
voltage-dependent calcium channel N type alpha-1B (CACNA1B, CAV2.2, K04849): human CACNA1B
voltage-dependent calcium channel L type alpha-1C (CACNA1C, CAV1.2, K04850): human CACNA1C
voltage-dependent calcium channel L type alpha-1D (CACNA1D, CAV1.3, K04851): human CACNA1D
inositol 1,4,5-triphosphate receptor type 1 (ITPR1, K04958): human ITPR1
inositol 1,4,5-triphosphate receptor type 2 (ITPR2, K04959): human ITPR2
inositol 1,4,5-triphosphate receptor type 3 (ITPR3, K04960): human ITPR3
potassium inwardly-rectifying channel subfamily J member 3 (KCNJ3, KIR3.1, K04997): human KCNJ3
potassium inwardly-rectifying channel subfamily J member 5 (KCNJ5, KIR3.4, K04999): human KCNJ5
potassium inwardly-rectifying channel subfamily J member 6 (KCNJ6, KIR3.2, K05000): human KCNJ6
potassium inwardly-rectifying channel subfamily J member 9 (KCNJ9, KIR3.3, K05002): human KCNJ9
solute carrier family 6 (neurotransmitter transporter, dopamine) member 3 (SLC6A3, DAT, K05036): human SLC6A3
glutamate receptor 1 (GRIA1, K05197): human GRIA1
glutamate receptor 2 (GRIA2, K05198): human GRIA2
glutamate receptor 3 (GRIA3, K05199): human GRIA3
glutamate receptor 4 (GRIA4, K05200): human GRIA4
glutamate receptor ionotropic, NMDA 2A (GRIN2A, K05209): human GRIN2A
glutamate receptor ionotropic, NMDA 2B (GRIN2B, K05210): human GRIN2B
dopamine receptor D5 (DRD5, K05840): human DRD5
phosphatidylinositol phospholipase C, beta (PLCB, K05858) [EC 3.1.4.11]: human PLCB1, PLCB2, PLCB3, PLCB4
cyclic AMP-responsive element-binding protein 1 (CREB1, K05870): human CREB1
serine/threonine-protein phosphatase PP1 catalytic subunit (PPP1C, K06269) [EC 3.1.3.16]: human PPP1CA, PPP1CB, PPP1CC; budding yeast PPZ2, GLC7, PPZ1, PPQ1
guanine nucleotide-binding protein G(I)/G(S)/G(T) subunit beta-3 (GNB3, K07825): human GNB3
guanine nucleotide-binding protein G(I)/G(S)/G(O) subunit gamma-2 (GNG2, K07826): human GNG2
adenylate cyclase 5 (ADCY5, K08045) [EC 4.6.1.1]: human ADCY5
MFS transporter, DHA1 family, solute carrier family 18 (vesicular amine transporter), member A1/2 (SLC18A1_2, VMAT, K08155): human SLC18A1, SLC18A2
glycogen synthase kinase 3 alpha (GSK3A, K08822) [EC 2.7.11.26]: human GSK3A
cyclic AMP-responsive element-binding protein 5 (CREB5, CREBPA, K09047): human CREB5
cyclic AMP-responsive element-binding protein 3 (CREB3, K09048): human CREB3, CREB3L4, CREB3L2, CREB3L3, CREB3L1
cyclic AMP-dependent transcription factor ATF-6 beta (ATF6B, CREBL1, K09049): human ATF6B
kinesin family member 5 (plus-end-directed kinesin ATPase) (KIF5, K10396) [EC 5.6.1.3]: human KIF5A, KIF5B, KIF5C; budding yeast SMY1
serine/threonine-protein phosphatase 2A regulatory subunit B'' (PPP2R3, K11583): human PPP2R3B, PPP2R3C, PPP2R3A
serine/threonine-protein phosphatase 2A regulatory subunit B' (PPP2R5, K11584): human PPP2R5A, PPP2R5B, PPP2R5C, PPP2R5D, PPP2R5E; budding yeast RTS1
neuron-specific vesicular protein calcyon (CALY, K15493): human CALY
protein phosphatase 1 regulatory subunit 1B (PPP1R1B, DARPP32, K15494): human PPP1R1B
classical protein kinase C beta type (PRKCB, K19662) [EC 2.7.11.13]: human PRKCB
classical protein kinase C gamma type (PRKCG, K19663) [EC 2.7.11.13]: human PRKCG

Compounds
Calcium cation (C00076)
L-Tyrosine (C00082)
Diacylglycerol (C00165)
Potassium cation (C00238)
3,4-Dihydroxy-L-phenylalanine (C00355)
3',5'-Cyclic AMP (C00575)
3,4-Dihydroxyphenylacetate (C01161)
D-myo-Inositol 1,4,5-trisphosphate (C01245)
Sodium cation (C01330)
Dopamine (C03758)
Homovanillate (C05582)
3-Methoxytyramine (C05587)

Network elements (human)
DRD1-GNAS-AC-PKA signaling pathway (N00410)
Transport of dopamine to synaptic vesicle (N01040)
Dopamine metabolism (N01530)
Transport of dopamine into the neuron (N01790)
Dopamine-DRD-GNAQ/S signaling pathway (N01897)
Dopamine-DRD-GNAI/O signaling pathway (N01898)
Dopamine metabolism in astrocyte (N01918)

Related pathways
Tyrosine metabolism (map00350)
Calcium signaling pathway (map04020)
Synaptic vesicle cycle (map04721)
Glutamatergic synapse (map04724)
Parkinson disease (map05012)

Cross-references
GO: 0001963

References
Beaulieu JM and Gainetdinov RR. The physiology, signaling, and pharmacology of dopamine receptors. Pharmacol Rev 63:182-217 (2011) doi:10.1124/pr.110.002642
Neve KA et al. Dopamine receptor signaling. J Recept Signal Transduct Res 24:165-205 (2004) doi:10.1081/RRS-200029981
Surmeier DJ et al. D1 and D2 dopamine-receptor modulation of striatal glutamatergic signaling in striatal medium spiny neurons. Trends Neurosci 30:228-35 (2007) doi:10.1016/j.tins.2007.03.008
Knab AM and Lightfoot JT. Does the difference between physically active and couch potato lie in the dopamine system? Int J Biol Sci 6:133-50 (2010) doi:10.7150/ijbs.6.133
Greengard P et al. Beyond the dopamine receptor: the DARPP-32/protein phosphatase-1 cascade. Neuron 23:435-47 (1999) doi:10.1016/S0896-6273(00)80798-9
Hu XT et al. Dopamine D2 receptor-activated Ca2+ signaling modulates voltage-sensitive sodium currents in rat nucleus accumbens neurons. J Neurophysiol 93:1406-17 (2005) doi:10.1152/jn.00771.2004
Beaulieu JM et al. The Akt-GSK-3 signaling cascade in the actions of dopamine. Trends Pharmacol Sci 28:166-72 (2007) doi:10.1016/j.tips.2007.02.006
De Mei C et al. Getting specialized: presynaptic and postsynaptic dopamine D2 receptors. Curr Opin Pharmacol 9:53-8 (2009) doi:10.1016/j.coph.2008.12.002
Seamans JK and Yang CR. The principal features and mechanisms of dopamine modulation in the prefrontal cortex. Prog Neurobiol 74:1-58 (2004) doi:10.1016/j.pneurobio.2004.05.006
Yao WD et al. Dopaminergic signaling in dendritic spines. Biochem Pharmacol 75:2055-69 (2008) doi:10.1016/j.bcp.2008.01.018
Li YC and Gao WJ. GSK-3beta activity and hyperdopamine-dependent behaviors. Neurosci Biobehav Rev 35:645-54 (2011) doi:10.1016/j.neubiorev.2010.08.001
Tang TS and Bezprozvanny I. Dopamine receptor-mediated Ca(2+) signaling in striatal medium spiny neurons. J Biol Chem 279:42082-94 (2004) doi:10.1074/jbc.M407389200
Bergson C et al. Dopamine receptor-interacting proteins: the Ca(2+) connection in dopamine signaling. Trends Pharmacol Sci 24:486-92 (2003) doi:10.1016/S0165-6147(03)00232-3
Missale C et al. Dopamine receptors: from structure to function. Physiol Rev 78:189-225 (1998) PMID:9457173
Quaak M et al. Genetic variation as a predictor of smoking cessation success. A promising preventive and intervention tool for chronic respiratory diseases? Eur Respir J 33:468-80 (2009) doi:10.1183/09031936.00056908
PubMed ids linked to this entry: 10433257, 12967774, 15292232, 15381316, 15521361, 15590733, 17349698, 17408758, 18353279, 19138563, 19251795, 20224735, 20727368, 21303898, 9457173
